Reaction: taurocholate + H2O = cholate + taurine
Mass and charge balanced.
Compounds:
- taurocholate (MNXM1104296; chebi:36257), C26H44NO7S, charge -1, SMILES C[C@H](CCC(=O)NCCS(=O)(=O)[O-])[C@H]1CC[C@H]2[C@@H]3[C@H](O)C[C@@H]4C[C@H](O)CC[C@]4(C)[C@H]3C[C@H](O)[C@]12C
- H2O (WATER; mnx:WATER), H2O, charge 0, SMILES [H]O[H]
- cholate (MNXM1371683; chebi:29747), C24H39O5, charge -1, SMILES C[C@H](CCC(=O)[O-])[C@H]1CC[C@H]2[C@@H]3[C@H](O)C[C@@H]4C[C@H](O)CC[C@]4(C)[C@H]3C[C@H](O)[C@]12C
- taurine (MNXM282; chebi:507393), C2H7NO3S, charge 0, SMILES [NH3+]CCS(=O)(=O)[O-]

The same reaction in each source database:
- KEGG: Taurocholate + H2O <=> Cholic acid + Taurine
- MetaCyc: taurocholate + H2O => cholate + taurine
- Rhea: cholate + taurine = taurocholate + H2O
- SABIO-RK: H2O + Taurocholate = Taurine + 3alpha,7alpha,12alpha-Trihydroxy-5beta-cholanate
- ModelSEED: H2O + Taurocholate = Taurine + Cholate
- VMH: Water + taurocholate => Cholate + h + Taurine
- VMH: Water + taurocholate => h + Taurine + Cholate

Names: taurocholate amidohydrolase; Taurocholate amidohydrolase; R02797; choloylglycine hydrolase; chenodeoxycholoyltaurine hydrolase
EC numbers: 3.5.1.24 (choloylglycine hydrolase); 3.5.1.74 (chenodeoxycholoyltaurine hydrolase)
Source identifiers: KEGG R02797, MetaCyc RXN-17385, Rhea 47108, SABIO-RK 2669, ModelSEED rxn02015, VMH TCHOLBHSe, VMH TCHOLBHSepp, VMH TCHOLH
MetaNetX MNXR147835
